Methane metabolism (SABIO-RK pathway)
Class: Energy Metabolism

1. H2O + Methylamine + Acceptor <-> NH3 + Formaldehyde + Reduced acceptor
   methylamine dehydrogenase (amicyanin) (EC 1.4.9.1): Paracoccus denitrificans mauA (P22619), mauB (P29894), Q8VUS7, qhnDH (Q8VUS8), Q8VUT0; Pseudomonas reinekei
   inhibitors (-): Cuprizone; Isoniazid; Quinacrine; Semicarbazide; p-Chloromercuribenzoate
   cofactors: 2,6-Dichloroindophenol; Cytochrome c; Hexacyanoferrate(III); O2
2. H2O + Carbon monoxide + Acceptor <-> CO2 + Reduced acceptor
3. H2O + N-Methyl-L-glutamate + Acceptor <-> L-Glutamate + Formaldehyde + Reduced acceptor
4. H2O + Acceptor + Formylmethanofuran <-> CO2 + Reduced acceptor + Methanofuran
5. H2O + Dimethylamine + Acceptor <-> Formaldehyde + Methylamine + Reduced acceptor
6. H2O + Trimethylamine + Acceptor <-> Formaldehyde + Dimethylamine + Reduced acceptor
7. H2O + Oxidized ferredoxin + Carbon monoxide <-> CO2 + Reduced ferredoxin
8. GTP + (2S)-2-Phospholactate <-> Diphosphate + (2S)-Lactyl-2-diphospho-5'-guanosine
   2-phospho-L-lactate guanylyltransferase (EC 2.7.7.68): Methanocaldococcus jannaschii cofC (Q58297), cobY (Q58517)
9. NAD+ + D-Glycerate <-> NADH + H+ + 3-Hydroxypyruvate
   L-lactate dehydrogenase (EC 1.1.1.27): Geobacillus stearothermophilus ldh (P00344)
   hydroxypyruvate reductase (EC 1.1.1.81): Bos taurus; Rattus norvegicus Grhpr (B0BN46)
   inhibitors (-): NADP+
10. ATP + D-Glycerate <-> 2-Phospho-D-glycerate + ADP
   glycerate 2-kinase (EC 2.7.1.165): Escherichia coli garK (P23524); Picrophilus torridus gck (Q6KZ25)
   Phosphotransferases with an alcohol group as acceptor (EC 2.7.1): Thermotoga maritima
   cofactors: Mg2+
11. D-Ribulose 5-phosphate + Formaldehyde <-> 3-Oxohexulose 6-phosphate
12. D-Ribulose 5-phosphate + Formaldehyde <-> D-Arabino-6-hexulose 3-phosphate
   3-hexulose-6-phosphate synthase (EC 4.1.2.43): Methylococcus capsulatus MCA3043;MCA3049 (Q602L4)
   cofactors: Mg2+
13. NADH + H+ + O2 + Trimethylamine <-> NAD+ + H2O + Trimethylamine N-oxide
14. H+ + NADPH + O2 + Trimethylamine <-> H2O + NADP+ + Trimethylamine N-oxide
   flavin-containing monooxygenase (EC 1.14.13.8): Homo sapiens FMO3 (P31513); Sus scrofa FMO1 (P16549)
15. H2O + FAD + Trimethylamine <-> FADH2 + Trimethylamine N-oxide
16. H2O + Trimethylamine + Electron-transferring flavoprotein <-> Formaldehyde + Dimethylamine + Reduced electron-transferring flavoprotein
17. Phosphoenolpyruvate + Sulfite <-> (2R)-2-Phospho-3-sulfolactate
   phosphosulfolactate synthase (EC 4.4.1.19): Methanocaldococcus jannaschii comA (Q57703)
   cofactors: Mg2+
18. Formylmethanofuran + 5,6,7,8-Tetrahydromethanopterin <-> Methanofuran + 5-Formyl-5,6,7,8-tetrahydromethanopterin
19. H2O + Dimethylamine + Electron-transferring flavoprotein <-> Formaldehyde + Methylamine + Reduced electron-transferring flavoprotein
20. Methanol + PQQ <-> Formaldehyde + PQQH2
   methanol dehydrogenase (cytochrome c) (EC 1.1.2.7): Methylophilus methylotrophus P38539, moxI (P38540)
   With other acceptors (EC 1.1.99): Methylobacterium extorquens exaF (C5AXV8)
   alcohol dehydrogenase (cytochrome c) (EC 1.1.2.8): Methylacidiphilum fumariolicum xoxF (I0JWN7)
   activators (+): Glycine ethyl ester
   inhibitors (-): Cyanide
   cofactors: Eu3+; La3+; PQQ
21. ATP + Coenzyme A + Acetate <-> Diphosphate + AMP + Acetyl-CoA
   acetate---CoA ligase (EC 6.2.1.1): Bacillus subtilis acsA (P39062); Escherichia coli acs (P27550), acs (Q8FAY8), acs (Q8X5T5); Methanothermobacter thermautotrophicus; Methanothrix thermoacetophila acsA (A0B8F1); Saccharomyces cerevisiae ACS2 (P52910), ACS1 (Q01574); Salmonella enterica acs (Q8ZKF6)
   propionate---CoA ligase (EC 6.2.1.17): Ralstonia solanacearum prpE (Q8XZ86); Salmonella enterica
   cofactors: Mg2+
22. ATP + Acetate <-> ADP + Acetyl phosphate
   acetate kinase (EC 2.7.2.1): Enterococcus faecalis ackA (Q833H0); Escherichia coli ackA (P0A6A3); Lactococcus lactis subsp. cremoris; Lactococcus lactis subsp. lactis; Methanosarcina thermophila ackA (P38502)
   carbamate kinase (EC 2.7.2.2): Enterococcus faecalis arcC1 (P0A2X7), arcC2 (P59625)
   propionate kinase (EC 2.7.2.15): Salmonella typhimurium tdcD (O06961)
   activators (+): Guanidium chloride
   inhibitors (-): Adenosine 5-O-(3-thiotriphosphate); CrATP
   cofactors: Mg2+
23. Acetyl-CoA + Corrinoid <-> CO2 + Methylcorrinoid
24. L-Tyrosine <-> CO2 + Tyramine
   tyrosine decarboxylase (EC 4.1.1.25): Arabidopsis thaliana ELI5 (Q8RY79); Enterococcus faecalis tyrDC (P0DTQ4), tdc (Q838D6); Enterococcus faecium tdc (A0A481NV25); Periplaneta americana
   cofactors: Pyridoxal phosphate
25. 2-Phosphoglycerate <-> Glycerate 3-phosphate
   phosphoglycerate mutase (2,3-diphosphoglycerate-dependent) (EC 5.4.2.11): Amycolatopsis methanolica A0A076MNR5; Equus caballus; Gallus gallus PGAM1 (Q5ZLN1); Homo sapiens PGAM1 (P18669); Rattus norvegicus Pgam2 (P16290); Saccharomyces cerevisiae GPM1 (P00950); Sus scrofa
   phosphoglycerate mutase (2,3-diphosphoglycerate-independent) (EC 5.4.2.12): Entamoeba histolytica
   activators (+): 2,3-Bisphospho-D-glycerate; 2,3-Bisphosphoglycerate; ADP; Mg2+
   inhibitors (-): 2,3-Bisphosphoglycerate; 2-Phosphoglycolate; KCl; Phosphate
   cofactors: 2,3-Bisphosphoglycerate
26. ATP + Coenzyme A + L-Malate <-> ADP + Phosphate + L-Malyl-CoA
27. NAD+ + L-Malate <-> NADH + H+ + Oxaloacetate
   malate dehydrogenase (EC 1.1.1.37): Aquaspirillum arcticum mdh (Q9ZF99); Bos taurus MDH2 (Q32LG3); Comamonas testosteroni; Corynebacterium glutamicum mdh (Q8NN33); Cryptococcus neoformans; Echinococcus granulosus; Escherichia coli mdh (P61889); Helicobacter pylori; Homo sapiens MDH1 (P40925); Methanocaldococcus jannaschii comC (Q58820), mdh (Q60176); Methanospirillum hungatei Mhun_1155 (Q2FPC3); Methanothermobacter thermautotrophicus; Methanothermus fervidus mdh (P16142); Mycobacterium bovis mdh (A1KI28); Mycobacterium tuberculosis mdh (P9WK13); Pisum sativum; Plasmodium falciparum Q6VVP7; Saccharomyces cerevisiae MDH2 (P22133); Schistosoma mansoni P37227; Sphyraena idiastes cMDH-S (Q90YZ9); Spinacia oleracea; Sus scrofa MDH2 (P00346), MDH1 (P11708); Talaromyces emersonii mdh1 (Q8TG27), mdh1 (Q8X1C8); Thermosulfidibacter takaii mdh (A0A0S3QTC6); Thermus thermophilus mdh (P10584); Triticum aestivum Q6XEB8; Zea mays
   malate dehydrogenase (NADP+) (EC 1.1.1.82): Escherichia coli; Zea mays P15719
   malate dehydrogenase [NAD(P)+] (EC 1.1.1.299): Methanothermobacter thermautotrophicus mdh (D9PVI7)
   L-lactate dehydrogenase (EC 1.1.1.27): Geobacillus stearothermophilus; Homo sapiens
   inhibitors (-): 2-Oxoglutarate; ADP; Gossypol; Heparin; Hycanthone; Malate
28. Formate + Cytochrome c <-> Formaldehyde + Reduced cytochrome c
29. Phosphate + D-Xylulose 5-phosphate <-> D-Glyceraldehyde 3-phosphate + H2O + Acetyl phosphate
   fructose-6-phosphate phosphoketolase (EC 4.1.2.22): Lactobacillus plantarum lp_3551 (Q88S87)
30. D-Xylulose 5-phosphate + Formaldehyde <-> D-Glyceraldehyde 3-phosphate + Dihydroxyacetone
   transketolase (EC 2.2.1.1): Escherichia coli
31. H2O + O-Phospho-L-serine <-> Phosphate + Serine
   N-acylneuraminate-9-phosphatase (EC 3.1.3.29): Homo sapiens NANP (Q8TBE9)
   acid phosphatase (EC 3.1.3.2): Lupinus luteus
32. 2-Oxoglutarate + O-Phospho-L-serine <-> L-Glutamate + 3-Phosphohydroxypyruvate
   phosphoserine transaminase (EC 2.6.1.52): Arabidopsis thaliana; Entamoeba histolytica; Escherichia coli serC (P23721); Homo sapiens PSAT1 (Q9Y617); Spinacia oleracea
   cofactors: Pyridoxal phosphate
33. H2O + O-Phospho-L-serine <-> Phosphate + L-Serine
   phosphoserine phosphatase (EC 3.1.3.3): Escherichia coli serB (P0AGB0); Rattus norvegicus Psph (Q5M819); Thermus thermophilus TT_C1695 (Q72H00)
   cofactors: Mg2+
34. Pyruvate + ATP + H2O <-> Phosphoenolpyruvate + Phosphate + AMP
   pyruvate kinase (EC 2.7.1.40): Oncorhynchus mykiss PK (Q98TA0)
   pyruvate, water dikinase (EC 2.7.9.2): Escherichia coli ppsA (P23538); Pyrococcus furiosus ppsA (P42850)
   cofactors: Mg2+; Mn2+
35. beta-D-Fructose 6-phosphate + ATP <-> beta-D-Fructose 1,6-bisphosphate + ADP
   6-phosphofructokinase (EC 2.7.1.11): Rattus norvegicus Pfkm (P47858); Saccharomyces cerevisiae; Trypanosoma cruzi pfk (Q4E657)
   activators (+): AMP; beta-D-Fructose 2,6-bisphosphate
   cofactors: Mg2+
36. (2S)-Lactyl-2-diphospho-5'-guanosine + 7,8-Didemethyl-8-hydroxy-5-deazariboflavin <-> GMP + Coenzyme F420-0
   2-phospho-L-lactate transferase (EC 2.7.8.28): Methanocaldococcus jannaschii cofD (Q58653)
   cofactors: Mg2+
37. Coenzyme M 7-mercaptoheptanoylthreonine-phosphate heterodisulfide + Dihydromethanophenazine <-> N-(7-Mercaptoheptanoyl)threonine O3-phosphate + 2-Mercaptoethanesulfonate + Methanophenazine
38. 3-Phospho-D-glycerate <-> 2-Phospho-D-glycerate
   phosphoglycerate mutase (2,3-diphosphoglycerate-dependent) (EC 5.4.2.11): Escherichia coli gpmA (P62707); Gallus gallus; Mus musculus; Oryctolagus cuniculus; Saccharomyces cerevisiae GPM1 (P00950); Schizosaccharomyces pombe gpm1 (P36623); Sus scrofa; Thermoplasma acidophilum Ta1347 (Q9HIJ2); Zymomonas mobilis gpmA (P30798)
   phosphoglycerate mutase (2,3-diphosphoglycerate-independent) (EC 5.4.2.12): Archaeoglobus fulgidus apgM1 (O28523); Bacillus subtilis; Brugia malayi; Caenorhabditis elegans; Escherichia coli gpmI (P37689); Geobacillus stearothermophilus; Onchocerca volvulus; Plasmodium falciparum; Triticum aestivum; Trypanosoma brucei PGAM (Q9NG18); Ustilago maydis UMAG_05339 (A0A0D1CH83); Zea mays P30792
   activators (+): 2,3-Bisphospho-D-glycerate; 2,3-Bisphosphoglycerate; Mn2+
   inhibitors (-): Vanadate
   cofactors: 2,3-Bisphospho-D-glycerate; 2,3-Bisphosphoglycerate
39. NAD+ + 3-Phospho-D-glycerate <-> NADH + H+ + 3-Phosphohydroxypyruvate
   phosphoglycerate dehydrogenase (EC 1.1.1.95): Arabidopsis thaliana PGDH2 (O04130), PGDH1 (O49485), PGDH3 (Q9LT69); Escherichia coli serA (P0A9T0); Homo sapiens PHGDH (O43175)
40. NAD+ + H2O + Formaldehyde <-> NADH + H+ + Formate
   aldehyde dehydrogenase (NAD+) (EC 1.2.1.3): Equus caballus ALDH2 (P12762); Homo sapiens ALDH1A1 (P00352), ALDH2 (P05091), ALDH9A1 (P49189); Mesocricetus auratus ALDH2 (P81178); Mus musculus; Rattus norvegicus Aldh2 (P11884), Aldh1a1 (P51647)
   aminobutyraldehyde dehydrogenase (EC 1.2.1.19): Escherichia coli patD (P77674)
   aldehyde dehydrogenase [NAD(P)+] (EC 1.2.1.5): Saccharomyces cerevisiae
   inhibitors (-): 7-O-(2,3-Dihydroxypropyl)-daidzein; 7-O-2-(1,3-Dioxanyl)ethyl-daidzein; 7-O-4-Bromobutyl-daidzein; 7-O-4-Bromohexyl-daidzein; 7-O-Allyl-daidzein; 7-O-Ethyl-daidzein; 7-O-omega-Bromopropyl-daidzein; Daidzein-7-O-[omega-carboxydecyl] ether; Daidzin; Deczein; Diethyl maleate; Hepzein; Hexzein; Ononin; Phorone
41. Formaldehyde + 5,6,7,8-Tetrahydromethanopterin <-> H2O + 5,10-Methylenetetrahydromethanopterin
   5,6,7,8-tetrahydromethanopterin hydro-lyase (EC 4.2.1.147): Methylobacterium extorquens fae (Q9FA38)
   activators (+): Mg2+
42. NAD+ + Reduced glutathione + Formaldehyde <-> NADH + H+ + S-Formylglutathione
   S-(hydroxymethyl)glutathione dehydrogenase (EC 1.1.1.284): Bos taurus ADH5 (Q3ZC42); Candida boidinii Q8J0F1; Homo sapiens ADH5 (P11766); Rattus norvegicus Adh5 (P12711)
   activators (+): Phenobarbital
   inhibitors (-): 1,10-Phenanthroline; Folate; Hg2+; Zn2+
43. H2O + 2 Formaldehyde <-> Methanol + Formate
44. Reduced glutathione + Formaldehyde <-> S-(Hydroxymethyl)glutathione
   S-(hydroxymethyl)glutathione dehydrogenase (EC 1.1.1.284): Bos taurus ADH5 (Q3ZC42)
45. ATP + L-Glutamate + Coenzyme gamma-F420-2 <-> ADP + Phosphate + Coenzyme alpha-F420-3
   coenzyme gamma-F420-2:alpha-L-glutamate ligase (EC 6.3.2.32): Methanocaldococcus jannaschii cofF (Q58407)
46. L-Glutamate + Methylamine <-> NH3 + N-Methyl-L-glutamate
47. L-Glutamate + GTP + Coenzyme F420-1 <-> Phosphate + GDP + Coenzyme gamma-F420-2
   coenzyme F420-1:gamma-L-glutamate ligase (EC 6.3.2.34): Methanocaldococcus jannaschii cofE (Q58178)
48. L-Glutamate + GTP + Coenzyme F420-0 <-> Phosphate + GDP + Coenzyme F420-1
   coenzyme F420-0:L-glutamate ligase (EC 6.3.2.31): Methanocaldococcus jannaschii cofE (Q58178)
49. H2O + Methylamine <-> 2 H+ + NH3 + Formaldehyde
50. 2 H+ + 2 Reduced ferredoxin <-> 2 Oxidized ferredoxin + Hydrogen
51. NADH + H+ + 3-Hydroxypyruvate <-> NAD+ + Glycerate
   Acting on the CH-OH group of donors (EC 1.1): Enterococcus faecalis
   L-lactate dehydrogenase (EC 1.1.1.27): Homo sapiens; Plasmodium falciparum; Toxoplasma gondii
   hydroxypyruvate reductase (EC 1.1.1.81): Blautia hydrogenotrophica hpr (C0CMQ8); Bos taurus; Hyphomicrobium methylovorum Q59463
   D-lactate dehydrogenase (EC 1.1.1.28): Lactobacillus pentosus P26298; Lactobacillus plantarum
   glyoxylate reductase (EC 1.1.1.26): Thermococcus litoralis gyaR (Q9C4M5)
   glycerate dehydrogenase (EC 1.1.1.29): Spinacia oleracea; Zea mays
   L-serine 3-dehydrogenase (NAD+) (EC 1.1.1.387): Pseudomonas aeruginosa
   inhibitors (-): Dihydroxyfumarate
52. 2-Phospho-D-glycerate <-> Phosphoenolpyruvate + H2O
   phosphopyruvate hydratase (EC 4.2.1.11): Actinomyces naeslundii; Bacillus megaterium; Bacillus subtilis eno (P37869); Bos taurus ENO3 (Q3ZC09), ENO1 (Q9XSJ4); Busycon canaliculatum; Canis familiaris Q28226; Entamoeba histolytica ENO (P51555); Escherichia coli eno (P0A6P9); Glycine max Q6RIB7; Homo sapiens ENO1 (P06733), ENO2 (P09104), ENO3 (P13929); Ilyanassa obsoleta; Lactobacillus rhamnosus; Leuconostoc mesenteroides enolA (Q1ET73); Littorina littorea; Macaca mulatta; Mercenaria mercenaria; Mus musculus Eno1 (P17182), Eno2 (P17183); Mytilus edulis; Nucella lapillus; Oncorhynchus keta; Oncorhynchus kisutch; Oryctolagus cuniculus ENO3 (P25704); Planorbis corneus; Plasmodium falciparum ENO (Q27727), ENO (Q8IJN7); Pyrococcus furiosus eno (Q8U477); Rattus norvegicus Eno1 (P04764); Ricinus communis P42896; Saccharomyces cerevisiae ENO1 (P00924), ENO2 (P00925), ERR2 (P0CX11), ERR3 (P42222); Spinacia oleracea eno (Q9LEE0); Streptococcus mutans eno (Q8DTS9); Streptococcus pneumoniae eno (Q97QS2); Streptococcus pyogenes eno (Q5XD01); Streptococcus ratti; Streptococcus salivarius; Streptococcus sanguis A0A024F8D9; Sus scrofa ENO3 (Q1KYT0); Toxoplasma gondii ENO2 (Q9BPL7), ENO1 (Q9UAE6); Trachemys scripta Q9W7L1; Trypanosoma brucei Tb10.70.4740 (Q38BV6); Ustilago maydis UMAG_03356 (A0A0D1E2E4); Xenopus laevis eno1 (P08734); Zymomonas mobilis eno (P33675)
   activators (+): ADP; AMP; Cd2+; Cu2+; Mg2+; Mn2+; Potassium bromide; Zn2+
   inhibitors (-): (E)-Phosphoenol-2-ketobutyrate; (Z)-Phosphoenol-2-ketobutyrate; 1-Hydroxycyclopropane carboxylic acid; 2-Phospho 3-butynoate; 2-Phospho 3-chloro 3-butenoate; 2-Phosphoglycolate; 3-Aminoenolpyruvate 2-phosphate; 3-Chloro 2-phospholactate; ATP; Ca2+; Cd2+; Citrate; Co2+; Cu2+; D-Phospholactate; D-Tartronate semialdehyde phosphate; Diphosphate; Disodium fluorophosphate; F-; I-; Isocitrate; L-Phospholactate; Li+; Mg2+; Mn2+; Na+; NaCl; Ni2+; Nitrate; Perchlorate; Phosphate; Thiocyanate; Zn2+
   cofactors: Co2+; Mg2+; Mn2+; Ni2+; Zn2+
53. D-Arabino-6-hexulose 3-phosphate <-> D-Fructose 6-phosphate
   6-phospho-3-hexuloisomerase (EC 5.3.1.27): Methylococcus capsulatus
54. Trimethylamine N-oxide <-> Formaldehyde + Dimethylamine
55. H2O + (2R)-2-Phospho-3-sulfolactate <-> Phosphate + (2R)-3-Sulfolactate
56. Phosphate + Acetyl-CoA <-> Coenzyme A + Acetyl phosphate
   phosphate acetyltransferase (EC 2.3.1.8): Escherichia coli pta (P0A9M8); Lactococcus lactis subsp. cremoris; Lactococcus lactis subsp. lactis; Methanosarcina thermophila pta (P38503)
   phosphate butyryltransferase (EC 2.3.1.19): Clostridium acetobutylicum
57. Glycerate 3-phosphate + NAD+ <-> NADH + H+ + 3-Phosphohydroxypyruvate
   phosphoglycerate dehydrogenase (EC 1.1.1.95): Escherichia coli serA (P0A9T0); Homo sapiens
   inhibitors (-): Serine
58. L-Malyl-CoA <-> Acetyl-CoA + Glyoxylate
   malyl-CoA lyase (EC 4.1.3.24): Haloarcula marismortui aceB (Q5V0X0), citE1 (Q5V463); Rhodobacter sphaeroides mcl1 (Q3J5L6)
   cofactors: Mg2+
59. Phosphate + Oxaloacetate <-> Phosphoenolpyruvate + H2O + CO2
   phosphoenolpyruvate carboxylase (EC 4.1.1.31): Acholeplasma laidlawii; Arabidopsis thaliana PPC1 (Q9MAH0); Brassica napus C7DY59; Cucumis sativus; Escherichia coli ppc (P00864); Flaveria pringlei PPCA1 (Q01647); Flaveria trinervia PPCA (P30694), PPCC (Q9FV65), PPCB (Q9FV66); Methanothermobacter thermautotrophicus ppcA (O27026); Methanothermus sociabilis; Ricinus communis; Sorghum bicolor P15804, PEPC (P29195); Triticum aestivum; Zea mays PEP1 (P04711), PEP4 (P51059), Ppc1C (Q9SAZ6)
   activators (+): Acetyl-CoA; D-Glucose 6-phosphate; Fructose 6-phosphate; Glucose 6-phosphate; Glycerol 3-phosphate; Glycine; Mg2+
   inhibitors (-): 1-Hydroxycyclopropane carboxylic acid; Aspartate; Glutamate; Isocitrate; L-Aspartate; L-Glutamate; L-Malate; L-Phospholactate; Malate; Quercetin; Rutin; Succinate
   cofactors: Mg2+; Mn2+
60. ATP + Dihydroxyacetone <-> Glycerone phosphate + ADP
   glycerone kinase (EC 2.7.1.29): Citrobacter freundii dhaK (P45510); Enterococcus faecalis; Klebsiella pneumoniae
   L-erythrulose 1-kinase (EC 2.7.1.209): Pectobacterium atrosepticum lerK (Q6D8V6)
   inhibitors (-): Fructose 1,6-bisphosphate; Glyceraldehyde
61. L-Serine + 5,6,7,8-Tetrahydromethanopterin <-> H2O + Glycine + 5,10-Methylenetetrahydromethanopterin
62. L-Serine + Glyoxylate <-> Glycine + 3-Hydroxypyruvate
   serine---glyoxylate transaminase (EC 2.6.1.45): Arabidopsis thaliana AGT1 (Q56YA5); Hyphomicrobium methylovorum sgaA (O08374)
   cofactors: Pyridoxal phosphate
63. 2-Mercaptoethanesulfonate + 5-Methyl-5,6,7,8-tetrahydromethanopterin <-> 5,6,7,8-Tetrahydromethanopterin + 2-(Methylthio)ethanesulfonate
64. N-(7-Mercaptoheptanoyl)threonine O3-phosphate + 2-(Methylthio)ethanesulfonate <-> Methane + Coenzyme M 7-mercaptoheptanoylthreonine-phosphate heterodisulfide
65. Formate + Coenzyme F420 <-> H+ + CO2 + Reduced coenzyme F420
   formate dehydrogenase (EC 1.17.1.9): Methanobacterium formicicum
66. NAD+ + Formate <-> NADH + H+ + CO2
   formate dehydrogenase (EC 1.17.1.9): Candida boidinii FDH1 (O13437)
   inhibitors (-): Cyanide; Thiocyanate
67. NADP+ + Formate <-> H+ + NADPH + CO2
68. Formate + Coenzyme F420 <-> CO2 + Reduced coenzyme F420
   formate dehydrogenase (EC 1.17.1.9): Methanobacterium formicicum
69. Coenzyme F420 + 5,10-Methylenetetrahydromethanopterin <-> Reduced coenzyme F420 + 5,10-Methenyltetrahydromethanopterin
70. Reduced coenzyme F420 + 5,10-Methylenetetrahydromethanopterin <-> Coenzyme F420 + 5-Methyl-5,6,7,8-tetrahydromethanopterin
   5,10-methylenetetrahydromethanopterin reductase (EC 1.5.98.2): Methanopyrus kandleri mer (Q8TXY4)
71. H2O + S-Formylglutathione <-> Formate + Reduced glutathione
   S-formylglutathione hydrolase (EC 3.1.2.12): Escherichia coli yeiG (P33018), frmB (P51025)
   hydroxyacylglutathione hydrolase (EC 3.1.2.6): Rattus norvegicus Hagh (O35952)
72. Methanol + H2O2 <-> 2 H2O + Formaldehyde
73. Methanol + O2 <-> H2O2 + Formaldehyde
74. NAD+ + Methanol <-> NADH + H+ + Formaldehyde
   alcohol dehydrogenase (EC 1.1.1.1): Desulfovibrio gigas Q9R593; Equus caballus P00327; Homo sapiens ADH1B (P00325), ADH1C (P00326), ADH1A (P07327); Macaca mulatta ADH1A (P28469); Saimiri sciureus; Sulfolobus solfataricus adh (P39462)
   methanol dehydrogenase (EC 1.1.1.244): Bacillus methanolicus mdh (P31005), act (Q8KP10)
   cofactors: Mg2+; Zn2+
75. NAD+ + S-(Hydroxymethyl)glutathione <-> NADH + H+ + S-Formylglutathione
   alcohol dehydrogenase (EC 1.1.1.1): Branchiostoma lanceolatum Adh3 (Q9NJC3); Danio rerio adh8b (Q7T2J4); Homo sapiens ADH5 (P11766)
   S-(hydroxymethyl)glutathione dehydrogenase (EC 1.1.1.284): Arabidopsis thaliana; Drosophila melanogaster Fdh (P46415); Homo sapiens ADH5 (P11766); Oryctolagus cuniculus
   cofactors: Zn2+
76. Coenzyme F420 + Hydrogen <-> Reduced coenzyme F420
77. Hydrogen + 5,10-Methenyltetrahydromethanopterin <-> H+ + 5,10-Methylenetetrahydromethanopterin
78. NAD+ + Hydrogen <-> NADH + H+
79. Diphosphate + D-Fructose 6-phosphate <-> Phosphate + D-Fructose 1,6-bisphosphate
   diphosphate---fructose-6-phosphate 1-phosphotransferase (EC 2.7.1.90): Acholeplasma laidlawii; Brassica nigra; Dictyoglomus thermophilum pfp (Q9KH71); Entamoeba histolytica EHI_000730 (C4LZC2), PPi-PFK (Q24812); Musa acuminata; Naegleria fowleri Q27705; Phaseolus coccineus; Porphyromonas gingivalis; Propionibacterium freudenreichii subsp. shermanii pfp (P29495); Sansevieria trifasciata; Solanum tuberosum PFP-ALPHA (P21342), PFP-BETA (P21343); Spinacia oleracea; Spirochaeta thermophila pfp (Q9EZ02); Thermotoga maritima; Triticum aestivum PFK (Q8H215)
   activators (+): AMP; D-Fructose 2,6-bisphosphate; Fructose 2,6-bisphosphate; beta-D-Fructose 2,6-bisphosphate
   inhibitors (-): ADP; ATP; Phosphoenolpyruvate
   cofactors: Mg2+; Mn2+
80. ATP + D-Fructose 6-phosphate <-> ADP + D-Fructose 1,6-bisphosphate
   6-phosphofructokinase (EC 2.7.1.11): Aeropyrum pernix APE_0012 (Q9YG89); Amycolatopsis methanolica pfkA (Q8VU09); Aspergillus niger pfkA (P78985); Bacillus licheniformis pfkA (Q65G82); Bacillus macquariensis pfkA (Q59214); Blastocladiella emersonii; Bombus atratus; Bos taurus; Canis familiaris; Chlorocebus sp.; Crassostrea virginica; Desulfurococcus amylolyticus; Dictyostelium discoideum pfkA (P90521); Dunaliella marina; Escherichia coli pfkB (P06999), pfkA (P0A796); Fasciola hepatica; Gallus gallus pfk (Q90YA3); Geobacillus stearothermophilus pfkA (P00512); Homo sapiens PFKM (P08237), PFKL (P17858), PFKP (Q01813); Kluyveromyces lactis PFK1 (Q03215), PFK2 (Q03216); Lactobacillus acidophilus pfkA (Q5FKG6); Lactobacillus casei; Lactobacillus delbrueckii subsp. bulgaricus pfkA (P80019); Lactobacillus plantarum pfkA (Q88VY1); Lactococcus lactis subsp. lactis pfkA (P0DOB6); Leishmania donovani pfk (Q9BIC6); Mus musculus Pfkl (P12382), Pfkm (P47857), Pfkp (Q9WUA3); Musa acuminata; Mustela vison; Mytilus galloprovincialis; Oncorhynchus mykiss; Oryctolagus cuniculus PFKM (P00511); Pichia pastoris PFK3 (A7MAS3), PFK1 (Q8NJU8); Plasmodium falciparum; Pseudomonas doudoroffii; Rattus norvegicus Pfkl (P30835), Pfkm (P47858), Pfkp (P47860); Ricinus communis; Saccharomyces cerevisiae PFK1 (P16861), PFK2 (P16862); Saccharomyces pastorianus; Saccharum officinarum; Schistosoma mansoni PFK (Q27778); Schizosaccharomyces pombe pfk1 (O42938); Selenastrum minutum; Spinacia oleracea PFK (A1XM06); Streptococcus thermophilus pfkA (Q9L9E3); Streptomyces coelicolor pfkA1 (O08333); Sus scrofa; Thermotoga maritima pfkA (Q9WY52); Thermus sp.; Trachemys scripta; Trypanosoma brucei brucei pfk (O15648); Trypanosoma cruzi pfk (Q4E657); Ustilago maydis UMAG_02512 (A0A0D1DZW1); Zapus hudsonius
   activators (+): 3',5'-Cyclic AMP; AMP; Ammonium sulfate; D-Fructose 2,6-bisphosphate; Fructose 2,6-bisphosphate; GDP; K+; KCl; Mg2+; Mn2+; NH4+; NH4Cl; NaCl; Phosphate; Potassium phosphate
   inhibitors (-): 1-Deoxy-D-fructose 6-phosphate; 2,3-Bisphosphoglycerate; 2,5-Anhydro-D-glucitol 6-phosphate; 2-Oxoglutarate; 2-Phospho-D-glycerate; 2-Phosphoglycolate; AMP; ATP; Adenylyl imidodiphosphate; Ammonium sulfate; Arabinose 5-phosphate; Ca2+; Citrate; Cu2+; D-Fructose; D-Fructose 1-phosphate; D-Fructose 2,6-bisphosphate; Diphosphate; Gafrinin; Glycerate 3-phosphate; Griesenin; Hycanthone; Ivalin; KCl; NaCl; Phosphate; Phosphoenolpyruvate; Vermeerin; beta,gamma-Methylene ATP; sn-Glycerol 3-phosphate
   cofactors: K+; Mg2+; Mn2+
81. D-Fructose 6-phosphate <-> 3-Oxohexulose 6-phosphate
82. ADP + D-Fructose 6-phosphate <-> AMP + D-Fructose 1,6-bisphosphate
83. NADP+ + (2R)-3-Sulfolactate <-> H+ + NADPH + 3-Sulfopyruvate
84. NAD+ + (2R)-3-Sulfolactate <-> NADH + H+ + 3-Sulfopyruvate
85. H2O + Glycine + 5,10-Methylenetetrahydrofolate <-> L-Serine + 5,6,7,8-Tetrahydrofolate
   glycine hydroxymethyltransferase (EC 2.1.2.1): Arabidopsis thaliana SHM4 (O23254), SHM2 (Q94C74), SHM3 (Q94JQ3); Bombyx mori 692975 (Q2F5L3); Escherichia coli glyA (P0A825); Geobacillus stearothermophilus glyA (Q7SIB6); Glycine max; Homo sapiens SHMT1 (P34896), SHMT2 (P34897); Macaca radiata; Oryctolagus cuniculus SHMT1 (P07511); Ovis aries SHMT1 (P35623); Plasmodium falciparum SHMT (Q8I566); Plasmodium vivax A5K8L9; Rattus norvegicus Shmt2 (Q5U3Z7), Shmt1 (Q6TXG7); Trypanosoma cruzi V5BBD6; Vigna radiata
   activators (+): L-Lysine; L-Methionine; NADH; Thiamine monophosphate
   inhibitors (-): 5,10-Methenyltetrahydrofolate; 5-Methyltetrahydrofolate; AMP; ATP; Aminopterin; Cycloserine; Dichloromethotrexate; Folate; Glycine; Methotrexate
   cofactors: Pyridoxal phosphate
86. NADH + H+ + O2 + Methane <-> NAD+ + H2O + Methanol
   methane monooxygenase (soluble) (EC 1.14.13.25): Methylosinus trichosporium mmoB (P27356)
   enzyme (EC ): Methylosinus trichosporium
87. D-Fructose 1,6-bisphosphate <-> D-Glyceraldehyde 3-phosphate + Glycerone phosphate
   fructose-bisphosphate aldolase (EC 4.1.2.13): Anoxybacillus gonensis fba (A1YZ23); Arabidopsis thaliana FBA6 (Q9SJQ9); Bacillus methanolicus fbaP (I3DTM2), fbaC (I3EBM6); Bacillus subtilis fbaA (P13243); Bos taurus; Bubalus bubalis; Ceratitis capitata; Chara foetida; Cyanophora paradoxa; Cyprinus carpio; Drosophila melanogaster; Edwardsiella ictaluri fba (O52402); Entamoeba histolytica EHI_098570 (C4LXD7); Escherichia coli fbaA (P0AB71), kbaY (P0AB74); Euglena gracilis alp (Q42728), alc (Q42729); Galdieria sulphuraria; Giardia lamblia fba (O97447); Halothece sp. PCC 7418 K9YER0; Helix pomatia; Homo sapiens ALDOA (P04075), ALDOB (P05062), ALDOC (P09972); Lactococcus lactis subsp. cremoris fbaA (A2RN46); Lactococcus lactis subsp. lactis; Lampetra japonica P53445, P53446; Leishmania mexicana ald (Q9U5N6); Magnaporthe grisea 70-15 MGG_00223 (G4NDL4); Methanocaldococcus jannaschii aroA' (Q57843); Micrococcus aerogenes; Mus musculus Aldoc (P05063), Aldoa (P05064); Mycobacterium tuberculosis fba (P9WQA3); Oryctolagus cuniculus ALDOA (P00883), ALDOB (P79226); Pagrus major; Pisum sativum P46256, P46257, Q01516, Q01517; Plasmodium falciparum FBPA (P14223); Pyrococcus furiosus fba (P58314); Rattus norvegicus Aldoa (P05065), Aldoc (P09117); Ricinus communis; Saccharomyces cerevisiae FBA1 (P14540); Scomber japonicus; Spermophilus lateralis; Spinacia oleracea P16096, P29356; Staphylococcus aureus; Sulfolobus solfataricus fbp (Q980K6); Sus scrofa; Synechocystis sp.; Thermococcus kodakaraensis fba (Q8J308); Thermoproteus tenax fba (P58315); Thermus aquaticus fba (Q9RHA2); Triticum aestivum ald (Q8VWM9); Trypanosoma brucei ALD (P07752), Tb10.70.1370 (Q38B42); Ustilago maydis; Vigna radiata; Zea mays P08440
   tagatose-bisphosphate aldolase (EC 4.1.2.40): Escherichia coli Q1R438; Lactococcus lactis subsp. cremoris Q02VC1
   activators (+): Citrate; Co2+; Mg2+
   inhibitors (-): 1-Hydroxy-2-naphthaldehyde 6-phosphate; 2,5-Anhydro-D-glucitol 1,6-bisphosphate; ADP; AMP; ATP; Ca2+; D-Fructose 2,6-bisphosphate; D-Tagatose 1,6-bisphosphate; Diphosphate; Erythrose-4-phosphate; Ethylenediaminetetraacetic acid; Magnesium chloride; Naphthyl 2,6-bisphosphate; Oxidized glutathione; Phosphate; Phosphoglycoloamidoxime; Phosphoglycolohydrazide; Phosphoglycolohydroxamate; Phosphoglycolosulfamate
   cofactors: Co2+; Zn2+
88. H2O + D-Fructose 1,6-bisphosphate <-> Phosphate + D-Fructose 6-phosphate
   fructose-bisphosphatase (EC 3.1.3.11): Bacillus subtilis fbp (Q45597); Blastocladiella emersonii; Bos taurus FBP2 (Q2KJJ9), FBP1 (Q3SZB7); Escherichia coli fbp (P0A993); Homo sapiens FBP2 (O00757), FBP1 (P09467); Malus domestica; Oncorhynchus mykiss Q90Z73; Oryctolagus cuniculus FBP1 (P00637), FBP2 (Q9N0J6); Pisum sativum Q8RW99; Rattus norvegicus Fbp1 (P19112), Fbp2 (Q9Z1N1); Ricinus communis; Salmo salar; Spinacia oleracea P14766, P22418; Sus scrofa FBP1 (P00636)
   3'(2'),5'-bisphosphate nucleotidase (EC 3.1.3.7): Mycobacterium tuberculosis cysQ (P9WKJ1)
   activators (+): 1,4-Dithiothreitol; Hg2+; Mg2+; Mn2+; Phosphenolpyruvate; Phosphoenolpyruvate
   inhibitors (-): ADP; AMP; Ca2+; Cd2+; D-Fructose 2,6-bisphosphate; Fructose 2,6-bisphosphate; Trinitrophenyl-AMP; UDP; beta-D-Fructose 2,6-bisphosphate
   cofactors: Mg2+
89. 3-Sulfopyruvate <-> CO2 + Sulfoacetaldehyde
   sulfopyruvate decarboxylase (EC 4.1.1.79): Methanocaldococcus jannaschii
90. NADP+ + 5-Methyltetrahydrofolate <-> H+ + NADPH + 5,10-Methylenetetrahydrofolate
   methylenetetrahydrofolate reductase [NAD(P)H] (EC 1.5.1.20): Homo sapiens MTHFR (P42898); Saccharomyces cerevisiae MET13 (P53128), MTHFR1 (Q9SE60); Sus scrofa
   cofactors: FAD
91. ATP + H2O <-> ADP + Phosphate
   acid phosphatase (EC 3.1.3.2): Glycine max PAP (Q09131); Homo sapiens ACP5 (P13686); Ipomoea batatas PAP1 (Q9SE00); Lupinus luteus; Musa acuminata; Phaseolus vulgaris P80366; Solanum lycopersicum P83379, P83380
   adenosinetriphosphatase (EC 3.6.1.3): Bacillus subtilis; Clostridium thermocellum Cthe_2577 (A3DIJ8); Enterococcus hirae; Gallus gallus; Helicobacter pylori; Methanocaldococcus jannaschii; Mycoplasma hominis oppA (D1J7T8); Rattus norvegicus Atad1 (Q505J9); Saccharomyces cerevisiae HSP104 (P31539); Salmo salar
   hexokinase (EC 2.7.1.1): Saccharomyces cerevisiae HXK2 (P04807)
   glucokinase (EC 2.7.1.2): Homo sapiens GCK (P35557)
   H+-transporting two-sector ATPase (EC 7.1.2.2): Bacillus PS3 atpD (P07677), atpA (P09219); Bacillus megaterium; Bacillus subtilis atpA (P37808), atpD (P37809), atpG (P37810), atpH (P37811), atpC (P37812); Enterococcus faecium; Lactobacillus casei; Lactococcus lactis; Saccharomyces cerevisiae; Streptococcus milleri; Streptococcus mutans atpE (P95783), atpB (P95784), atpF (P95785), atpH (P95786), atpA (P95787), atpG (P95788), atpD (P95789), atpC (P95790); Streptococcus salivarius; Streptococcus sanguis
   N-acylneuraminate-9-phosphatase (EC 3.1.3.29): Homo sapiens NANP (Q8TBE9)
   enzyme (EC ): Homo sapiens ABCG2 (Q9UNQ0); Methanocaldococcus jannaschii patS (Q58378); Oncorhynchus mykiss ABCG2 (A8IJF9)
   myosin ATPase (EC 5.6.1.8): Oryctolagus cuniculus
   In phosphorous-containing anhydrides (EC 3.6.1): Escherichia coli purK (P09029), purT (P33221), rsgA (P39286); Hepatitis C virus (isolate 1); Homo sapiens RHOBTB3 (O94955); Oryctolagus cuniculus EIF4A1 (P29562); Rattus norvegicus; Saccharomyces cerevisiae TIF1 (P10081)
   chaperonin ATPase (EC 5.6.1.7): Escherichia coli groEL (P0A6F5), groES (P0A6F9)
   nucleoside-triphosphatase (EC 3.6.1.15): Bacteriophage phi-13; Bacteriophage phi-6; Bacteriophage phi-8; Homo sapiens NTPCR (Q9BSD7); SARS coronavirus
   non-chaperonin molecular chaperone ATPase (EC 3.6.4.10): Escherichia coli clpB (P63284); Pseudomonas aeruginosa amiB (Q51416); Saccharomyces cerevisiae HSP104 (P31539)
   RNA helicase (EC 3.6.4.13): Bamboo mosaic virus O37174; Homo sapiens DDX39B (Q13838); Saccharomyces cerevisiae C7GTW8, DED1 (P06634), DBP3 (P20447), HCA4 (P20448), ROK1 (P45818), HAS1 (Q03532)
   DNA helicase (EC 3.6.4.12): Escherichia coli uvrD (P03018); Homo sapiens PIF1 (Q9H611), RAD54L2 (Q9Y4B4); Saccharomyces cerevisiae HCS1 (P34243)
   xenobiotic-transporting ATPase (EC 7.6.2.2): Bacillus subtilis bmrA (O06967); Mus musculus Abcb1b (P06795)
   Metalloendopeptidases (EC 3.4.24): Escherichia coli ftsH (P0AAI3)
   Acting on acid anhydrides; involved in cellular and subcellular movement (EC 3.6.4): Caenorhabditis elegans figl-1 (O16299); Escherichia coli rho (P0AG30); Homo sapiens; Mycobacterium tuberculosis rho (P9WHF3); Saccharomyces cerevisiae YEF3 (P16521); Sus scrofa
   catalysing transmembrane movement of substances (EC 3.6.3): Arabidopsis thaliana SMXL4 (Q9SZR3); Bacillus subtilis bmrA (O06967); Plasmodium falciparum
   apyrase (EC 3.6.1.5): Arabidopsis thaliana HSP90-7 (Q9STX5); Canis familiaris HSP90B1 (P41148); Homo sapiens ENTPD3 (O75355), ENTPD2 (Q9Y5L3); Mus musculus Entpd2 (O55026), Entpd3 (Q8BFW6), Entpd8 (Q8K0L2); Rattus norvegicus Entpd8 (Q5DRK1); Saccharomyces cerevisiae HSP82 (P02829); Sus scrofa ENTPD1 (Q9MYU4)
   Phosphoric monoester hydrolases (EC 3.1.3): Escherichia coli cca (P06961); Saccharomyces cerevisiae PMS1 (P14242), MLH1 (P38920)
   Acting on acid anhydrides (EC 3.6): Homo sapiens GET3 (O43681), ABCB7 (O75027); Mycobacterium tuberculosis eccB1 (P9WNR7); Saccharomyces cerevisiae
   H+-exporting ATPase (EC 7.1.2.1): Arabidopsis thaliana AHA2 (P19456)
   microtubule-severing ATPase (EC 5.6.1.1): Homo sapiens SPAST (Q9UBP0); Mus musculus Kif14 (L0N7N1)
   alkaline phosphatase (EC 3.1.3.1): Homo sapiens
   mitogen-activated protein kinase (EC 2.7.11.24): Mus musculus Mapk14 (P47811)
   Phosphoric diester hydrolases (EC 3.1.4): Homo sapiens; Mus musculus Smpdl3a (P70158)
   phospholipid-translocating ATPase (EC 7.6.2.1): Escherichia coli msbA (P60752)
   endopeptidase La (EC 3.4.21.53): Escherichia coli lon (P0A9M0); Thermoplasma acidophilum Ta1081 (Q9HJ89)
   tRNAMet cytidine acetyltransferase (EC 2.3.1.193): Escherichia coli tmcA (P76562)
   vesicle-fusing ATPase (EC 3.6.4.6): Arabidopsis thaliana SKD1 (Q9ZNT0)
   magnesium chelatase (EC 6.6.1.1): Arabidopsis thaliana CHLI1 (P16127), CHLI2 (Q5XF33)
   signal-recognition-particle GTPase (EC 3.6.5.4): Mycobacterium tuberculosis ftsY (P9WGD9)
   Linked to the hydrolysis of a nucleoside triphosphate (EC 7.4.2): Homo sapiens ABCB10 (Q9NRK6)
   BC-type polyamine transporter (EC 7.6.2.11): Escherichia coli potA (P69874)
   protein-secreting ATPase (EC 7.4.2.8): Shigella flexneri sctN (P0A1C1), sctL (Q99PY0)
   adenylylsulfatase (EC 3.6.2.1): Bos taurus
   Phosphotransferases with an alcohol group as acceptor (EC 2.7.1): Saccharomyces cerevisiae
   activators (+): (Glutathione)4[2Fe(III)-2S] cluster; Acetyl-CoA; Actin; Casein; Concanavalin A; DNA; Dextran; Di[3-deoxy-D-manno-octulosonyl]-lipid A; L-Ascorbate; Mg2+; Microtubule; MxiN; N-Octyl-beta-D-glucoside; Ni2+; Peptide; Poly(A); Poly-L-lysine; RNA; Reduced glutathione; Ribosome; Single-stranded DNA; Sodium arsenite; Sulfasalazine; Tubulin dimer; Zinc mesoporphyrin IX; tRNA(Met)
   inhibitors (-): 1-Naphthol-3,6-disulfonic acid; Adenosine 5-O-(3-thiotriphosphate); Azide; Bicozamycin; Dihydrobicyclomycin; F-; GroES; Guanidium chloride; MxiN; N-Benzyl-p-toluenesulfonamide; Suramin; Vanadate; ortho-Vanadate; tRNA
   cofactors: Ca2+; Fe3+; Magnesium chloride; Mg2+; Mn2+; Poly(C); Poly(dA); RNA; RNA (poly(A)); RNA (poly(C)); RNA (poly(U)); Single-stranded DNA; Zn2+; dsRNA; rRNA
92. 5,10-Methylenetetrahydrofolate + FADH2 <-> FAD + 5-Methyltetrahydrofolate
93. 5-Methyltetrahydrofolate <-> Methylcorrinoid
94. NAD+ + 5-Methyltetrahydrofolate <-> NADH + H+ + 5,10-Methylenetetrahydrofolate
   methylenetetrahydrofolate reductase [NAD(P)H] (EC 1.5.1.20): Arabidopsis thaliana MTHFR1 (Q9SE60); Escherichia coli metF (P0AEZ1); Leishmania major LMJF_36_6390 (Q4Q0B9); Saccharomyces cerevisiae
   cofactors: FAD